# Cediranib (USAN/INN)
KEGG drug D08881

Properties:
- Formula: C25H27FN4O3
- Exact mass: 450.2067
- Mol weight: 450.50

Efficacy:
- Antineoplastic, Angiogenesis inhibitor, Receptor tyrosine kinase inhibitor

Targets:
- VEGFR1 (FLT1)
- VEGFR2 (KDR)
- VEGFR3 (FLT4)

Pathways of the targets:
- MAPK signaling pathway (hsa04010)
- VEGF signaling pathway (hsa04370)
- Pathways in cancer (hsa05200)

Interactions:
- Drug interaction

Class:
- Antineoplastic
- DG01918  Tyrosine kinase inhibitor
- DG01917  Receptor tyrosine kinase inhibitor
- DG03203  VEGFR inhibitor

Classification:
- Anatomical Therapeutic Chemical (ATC) classification > L ANTINEOPLASTIC AND IMMUNOMODULATING AGENTS > L01 ANTINEOPLASTIC AGENTS > L01E PROTEIN KINASE INHIBITORS > L01EK Vascular endothelial growth factor receptor (VEGFR) tyrosine kinase inhibitors > L01EK02 Cediranib
- Drug groups > Antineoplastic > DG01918  Tyrosine kinase inhibitor > DG01917  Receptor tyrosine kinase inhibitor > DG03203  VEGFR inhibitor > DG01360  Cediranib
- Target-based classification of drugs > Protein kinases > Receptor tyrosine kinases (RTK) > VEGFR family > VEGFR1 (FLT1)
- Target-based classification of drugs > Protein kinases > Receptor tyrosine kinases (RTK) > VEGFR family > VEGFR2 (KDR)
- Target-based classification of drugs > Protein kinases > Receptor tyrosine kinases (RTK) > VEGFR family > VEGFR3 (FLT4)

Comment:
- ATC code: L01EK02
- Chemical structure group: DG01360

Cross-references:
- CAS: 288383-20-0
- PubChem: 96025564
- LigandBox: D08881
- NIKKAJI: J2.560.640J
